Reaction: H2O + Bis-(lactoyl)trypanothione <-> 2 D-Lactate + Reduced trypanothione (SABIO-RK)

Trypanosoma brucei: hydroxyacylglutathione hydrolase (EC 3.1.2.6), glxII (Q6KF36). Source: Glyoxalase II of African trypanosomes is trypanothione-dependent (PMID 14976196).
  - H2O + Bis-(lactoyl)trypanothione => D-Lactate + Reduced trypanothione; recombinant; pH 7.2, 25 °C; kcat/Km(Bis-(lactoyl)trypanothione) 6.9e+05 ± 5e+04 M^-1 s^-1, concentration(Bis-(lactoyl)trypanothione) 2e-05 to 0.00015 M, Vmax 0.001717 ± 0.00015 katal g^-1, Km(Bis-(lactoyl)trypanothione) 8.6e-05 ± 4e-06 M